# polysialic acid  biosynthesis  locus of Escherichia coli (PUL0409)

Experimentally studied polysaccharide utilization locus (dbCAN-PUL).
Substrate: polysialic acid
Direction:  biosynthesis 
Organism: Escherichia coli
Genome: MG739441.1, 1-15991
Loci: AUT31362.1-AUT31375.1
Evidence: RT-qPCR
PMID: 21545489
CAZyme families: GT38
Paper: Growth temperature regulation of some genes that define the superficial capsular carbohydrate composition of Escherichia coli K92. 21545489, FEMS Microbiol Lett. 2011 Jul;320(2):135-41. doi: 10.1111/j.1574-6968.2011.02300.x. Epub 2011 May 31.

We studied growth temperature as a factor controlling the expression of genes involved in capsular polymers of Escherichia coli K92. These genes are shown to be regulated by growth temperature. Expression levels of genes belonging to the kps cluster, responsible for polysialic acid (PA) biosynthesis, were significantly increased at 37 degrees C compared with at 19 degrees C, being up to 500-fold increased for neuE and neuS genes. Similarly, the genes for the nan operon, responsible for PA catabolism, also reached higher expression levels at 37 degrees C, although with slightly lower values (39-141-fold). In contrast, genes of the cps operon, which are implicated in colanic acid (CA) metabolism, were upregulated when the bacteria were grown at 19 degrees C, albeit to a much lesser extent (around twofold). This different regulation of genes involved in the biosynthesis of polysialic and CAs correlates with the reported maximal production temperatures for the two polymers. The results suggest that the metabolism of PA is predominantly regulated by changes in gene expression, while CA production may be regulated mainly by post-transcriptional processes such as phosphorylation-dephosphorylation reactions.

Genes in order:

kpsF, 1-984 (+): signal transduction protein, SIS,CBS,CBS
kpsE, 1056-2204 (+): transporter, TC 8.A.4.1.1
kpsD, 2228-3904 (+): transporter, TC 1.B.18.1.2
kpsU, 3914-4654 (+)
kpsC, 4651-6678 (+): transporter, TC 9.A.41.1.2
kpsS, 6713-7918 (+): transporter, TC 9.A.41.1.3
neuS, 8061-9290 (-): CAZyme, GT38
neuE, 9280-10455 (-)
neuC, 10421-11596 (-)
neuA, 11593-12849 (-)
neuB, 12849-13889 (-)
neuD, 13886-14509 (-)
kpsT, 14559-15218 (-): transporter, TC 3.A.1.101.1
kpsM, 15215-15991 (-): transporter, TC 3.A.1.101.1